A KEGG ortholog group

[Functional classification]
- KEGG Orthology (KO) > Brite Hierarchies > Protein families: genetic information processing > Chromosome and associated proteins
- Chromosome and associated proteins > Eukaryotic type > Centromeric chromatin formation proteins > Kinetochore proteins > Centromere proteins
- Chromosome and associated proteins > Eukaryotic type > Centromeric chromatin formation proteins > Kinetochore proteins > Mis6 complex

This ortholog is centromere protein C.
KEGG ortholog K11497
Symbol: CENPC

[Genes in model organisms]
- Homo sapiens (human): CENPC
- Mus musculus (house mouse): Cenpc1
- Saccharomyces cerevisiae (budding yeast): MIF2
- Rattus norvegicus (rat): Cenpc
- Schizosaccharomyces pombe (fission yeast): cnp3

[References]
- Hayashi A et al. Reconstruction of the kinetochore during meiosis in fission yeast Schizosaccharomyces pombe. Mol Biol Cell 17:5173-84 (2006) doi:10.1091/mbc.E06-05-0388
- Gopalakrishnan S et al. DNMT3B interacts with constitutive centromere protein CENP-C to modulate DNA methylation and the histone code at centromeric regions. Hum Mol Genet 18:3178-93 (2009) doi:10.1093/hmg/ddp256
